PPIL1: innate immunity interactions
Curated in InnateDB. Organism: Homo sapiens.

- BMI1 physically associates with PPIL1 (physical association). coimmunoprecipitation, epithelial cell, prostate gland, PMID 24457600